peptidylglycine monooxygenase
Rhea reaction RHEA:21452

Enzyme classification: EC 1.14.17.3, peptidylglycine monooxygenase
Equation: a [peptide]-C-terminal glycine + 2 L-ascorbate + O2 = a [peptide]-C-terminal (2S)-2-hydroxyglycine + 2 monodehydro-L-ascorbate radical + H2O
Left side:
- a [peptide]-C-terminal glycine: GENERIC:13486; reactive part C-terminal Xaa-Gly residue (CHEBI:137000)
- O2 [dioxygen]: CHEBI:15379; formula O2, charge 0; SMILES O=O
- 2 x L-ascorbate: CHEBI:38290; formula C6H7O6, charge -1; SMILES O=C1O[C@H]([C@@H](O)CO)C([O-])=C1O
Right side:
- a [peptide]-C-terminal (2S)-2-hydroxyglycine: GENERIC:15321; reactive part C-terminal Xaa-(2S)-2-hydroxyglycine residue (CHEBI:142768)
- H2O [water]: CHEBI:15377; formula H2O, charge 0; SMILES O
- 2 x monodehydro-L-ascorbate radical [monodehydro-L-ascorbate(1−)]: CHEBI:59513; formula C6H6O6, charge -1; SMILES [O]C1=C([O-])C(=O)O[C@@H]1[C@@H](O)CO
Reaction SMILES (left to right): *NC(*)C(=O)NCC(=O)[O-].[H][C@]1([C@@H](O)CO)OC(=O)C(O)=C1[O-].[H][C@]1([C@@H](O)CO)OC(=O)C(O)=C1[O-].O=O>>*NC(*)C(=O)N[C@@H](O)C(=O)[O-].[H][C@]1([C@@H](O)CO)OC(=O)C([O-])=C1[O].[H][C@]1([C@@H](O)CO)OC(=O)C([O-])=C1[O].[H]O[H]
Status: approved, chemically balanced.
Gene Ontology function: GO:0004504 peptidylglycine monooxygenase activity
Cross-references: MetaCyc PEPTIDYLGLYCINE-MONOOXYGENASE-RXN; KEGG R03912

Enzymes curated in Swiss-Prot (9 proteins, 7 organisms):
- Bos taurus (Bovine): PAM, Peptidyl-glycine alpha-amidating monooxygenase (P10731; experimental; PMID:2059626)
- Drosophila melanogaster (Fruit fly): Phm, Peptidylglycine alpha-hydroxylating monooxygenase (O01404; experimental; PMID:9006979)
- Homo sapiens (Human): PAM, Peptidyl-glycine alpha-amidating monooxygenase (P19021; experimental; PMID:12699694)
- Rattus norvegicus (Rat): Pam, Peptidylglycine alpha-amidating monooxygenase (P14925; experimental; PMID:10079066, PMID:36880254, PMID:7893699)
- Caenorhabditis elegans: pamn-1, Probable peptidyl-glycine alpha-amidating monooxygenase pamn-1 (P83388); pghm-1, Probable peptidylglycine alpha-hydroxylating monooxygenase 1 (Q95XM2; by similarity)
- Mus musculus (Mouse): Pam, Peptidyl-glycine alpha-amidating monooxygenase (P97467; by similarity)
- Xenopus laevis (African clawed frog): pam-a, Peptidyl-glycine alpha-amidating monooxygenase A (P08478; by similarity); pam-b, Peptidyl-glycine alpha-amidating monooxygenase B (P12890; by similarity)

Literature: PMID:9360928, PMID:20958070, PMID:3453894, PMID:15131304, PMID:26982589, PMID:2207061
